superpathway of betalain biosynthesis

Source: MetaCyc pathway diagram

Processes:
1. tyr + (6R)-L-erythro-5,6,7,8-tetrahydrobiopterin + O2 => (6R)-4a-hydroxy-tetrahydrobiopterin + L-dopa
   catalysed by: tyrosine 3-monooxygenase (needs or is activated by Mn2+, Fe2+) (inhibited by tropolone, Cu2+, Zn2+); TH (needs or is activated by Fe2+, (6R)-tetrahydrobiopterin, Fe2+, (6R)-tetrahydrobiopterin) (inhibited by a catecholamine, α-methyl-tyrosine, Zn2+, Ni2+, Co2+)
2. L-dopa + O2 => H+ + 4,5-seco-dopa
   catalysed by: YgiD; 4,5-DOPA dioxygenase extradiol; 4,5-DOPA-dioxygenase
3. 4,5-seco-dopa => H+ + betalamate + H2O
4. dopaquinone => H+ + leucodopachrome
5. UDP-α-D-glucose + leucodopachrome => cyclo-dopa 5-O-glucoside + UDP + H+
   catalysed by: UDPG:cyclo-DOPA 5-O-glucosyltransferase
6. UDP-α-D-glucuronate + cyclo-dopa 5-O-glucoside => H+ + UDP + cyclo-dopa glucuronosyl glucoside
   catalysed by: UDP-glucuronic acid: cyclo-DOPA 5-glucoside glucuronosyltransferase
7. 2 H+ + cyclo-dopa glucuronosyl glucoside + betalamate => H2O + amaranthin
8. amaranthin + 1-O-feruloyl-β-D-glucose => D-glucopyranose + celosianin II
   catalysed by: 1-O-hydroxycinnamoyl-β-glucose:amaranthin O-hydroxycinnamoyl transferase
9. betalamate + tyr => portulacaxanthin II + H2O + H+
10. portulacaxanthin II + H+ + L-ascorbate + O2 => dopaxanthin + H2O + L-dehydro-ascorbate
   catalysed by: tyrosinase (subunit 1 tyrosinase, subunit 2 tyrosinase)
11. H+ + leucodopachrome + betalamate => betanidin + H2O
12. H+ + dopaxanthin quinone => betanidin
13. betanidin + UDP-α-D-glucose => UDP + H+ + gomphrenin I
   catalysed by: betanidin 6-O-glucosyltransferase (inhibited by quercetin, diethylpyrocarbonate, Cu2+, 4,4'-diisothiocyanostilbene-2,2'-disulfonate, p-chloromercuriphenylsulfonate)
14. amaranthin + 1-O-(4-coumaroyl)-β-D-glucose => celosianin I + D-glucopyranose
   catalysed by: 1-O-hydroxycinnamoyl-β-glucose:amaranthin O-hydroxycinnamoyl transferase
15. UDP-α-D-glucose + betanidin => betanin + H+ + UDP
   catalysed by: betanidin 5-O-glucosyltransferase (inhibited by 4,4'-diisothiocyanostilbene-2,2'-disulfonate, quercetin, p-chloromercuriphenylsulfonate, Cu2+)
16. dopamine quinone + A(H2) => 2-descarboxy-cyclo-dopa + A + H+
17. H+ + betalamate + A + 2-descarboxy-cyclo-dopa => H2O + 2-descarboxy-betanidin + A(H2)
18. L-dopa + H+ => CO2 + dopamine
   catalysed by: AADC; dopa decarboxylase / tyrosine decarboxylase; tyrosine decarboxylase / dopa decarboxylase
19. betalamate + dopamine => H+ + H2O + miraxanthin V
20. betalamate + L-dopa => H+ + H2O + dopaxanthin
21. SAM + dopamine => 3-methoxytyramine + H+ + SAH
   catalysed by: catechol O-methyltransferase, membrane-bound form [membrane] (needs or is activated by Mg2+ [membrane]) (inhibited by tolcapone [membrane], nordihydroguaiaretate [membrane], SAH [membrane], nitecapone [membrane], Ca2+ [membrane], tropolone [membrane], entacapone [membrane], 3-methoxytyramine [membrane])
22. 3-methoxytyramine + betalamate => H2O + H+ + betaxanthin
23. H+ + betalamate + cyclo-dopa 5-O-glucoside => H2O + betanin
24. 2 tyr + O2 => 2 L-dopa
   catalysed by: tyrosinase (needs or is activated by sodium dodecyl sulfate); tyrosinase (subunit 1 tyrosinase, subunit 2 tyrosinase) (needs or is activated by Cu2+) (inhibited by tropolone, 2-mercaptobenzothiazole); L-tyrosine monooxygenase; tyrosinase; tyrosinase (inhibited by O2, phenylthiourea, diethyldithiocarbamate)
25. 2 L-dopa + O2 => 2 H2O + 2 dopaquinone
   catalysed by: tyrosinase; tyrosinase (needs or is activated by sodium dodecyl sulfate); tyrosinase (subunit 1 tyrosinase, subunit 2 tyrosinase) (needs or is activated by Cu2+) (inhibited by tropolone, 2-mercaptobenzothiazole)
26. 2 dopamine + O2 => 2 dopamine quinone + 2 H2O
   catalysed by: tyrosinase (subunit 1 tyrosinase, subunit 2 tyrosinase)
27. 2 dopaxanthin + O2 => 2 H2O + 2 dopaxanthin quinone
   catalysed by: tyrosinase (subunit 1 tyrosinase, subunit 2 tyrosinase)

Identifier: PWY-5405
